Pathway figure: Anti-inflammatory mechanism of curcumin mediated by NFKB signaling pathway (Created with BioRender
Paper: Regulation mechanism of curcumin mediated inflammatory pathway and its clinical application: a review. Meihua Liu, et al. Front Pharmacol. 2025;16(NA). PMC12405209, F2
Possible Homo sapiens genes, matched automatically to the figure's text: MYD88, IRAK4, IRAK1, TRAF6

Caption: The anti-inflammatory mechanism of curcumin mediated by NF-κB signaling pathway (Created with BioRender.com)
